L-gamma-glutamyl-L-cysteinate(1-) (Homo sapiens): relations recorded in Recon X
Pathway Commons derived these pairs by rule from the database's reactions. Any PMIDs belong to those reactions, and may not test the pair.

L-gamma-glutamyl-L-cysteinate(1-) is produced from L-cysteine; L-glutamate(1-) [PMID 7826375, 9675072].
L-gamma-glutamyl-L-cysteinate(1-) is used to produce 5-oxoprolinate [PMID 6137189]; L-cysteine [PMID 6137189]; glutathionate(1-) [PMID 7646467, 10369661].
L-gamma-glutamyl-L-cysteinate(1-) reacts with glycine.